hsa-miR-450a-1-3p
Homo sapiens, miRTarBase

Content: experimentally tested microRNA to target interactions; genes are those of the organism named

Repressed targets with strong evidence (1):
- BUB1 (BUB1 mitotic checkpoint serine/threonine kinase): qRT-PCR, Western blot (site AAUGAAUAUGGACCUUCUCCAAAA); PMID 23110129

Weak evidence from HITS-CLIP, PMID 19536157 (7):
RBM48, PRKAB2, MPEG1, ISY1, APBA1, PGPEP1, GNL3L

Weak evidence from HITS-CLIP, PMID 23313552 (61):
PLLP SNRPD1 EVI5 GARIN1A C11orf58 GPBP1 ZNF17 NUDT7 TMEM120B RETREG2 STK4 FNDC3B FUT2 CEP104 SCNM1 TTC21B MRNIP DSN1 PJVK SPTBN2 CCDC80 YME1L1 CD46 COX18 PIGR
ADIPOQ GOLGA3 TNFRSF13C PARP2 PNMA2 RPL24 KIAA1328 GP5 RAB4A TANGO2 ZNF641 FYTTD1 TFDP2 AGXT2 ASXL2 SIT1 SLC1A5 RREB1 OCRL INMT TES AGTRAP ZYG11A ZNF708 QPCTL
MICOS10 ZNF286B DHDDS ZNF749 FBXO45 ATXN3 TACO1 SNRPD3 MANSC1 TMPRSS12 CDH7

Weak evidence from HITS-CLIP, PMID 23706177 (2):
ITGA3, SLC11A2

Weak evidence from HITS-CLIP, PMID 23824327 (179):
ARMH3, AGAP9, NKRF, TOR1AIP2, MRPS16, ZKSCAN3, DNAJC10, TRAF3IP2, SSR1, TRIM66, ZNF284, CPM, CHMP1B, BCL10, LRRC47, IL12RB2, PPTC7, UBE2D4, PMPCA, CEP43, SLC1A2, KIAA1210, ZNF623, IGF1, CAPN7,
ZSCAN29, RNF24, PAQR5, RASSF9, MOB3A, SLC19A3, APOBEC3F, ZNF451, ARSK, TRUB2, AKIP1, ANKFY1, ATP6V1A, NUDT19, NCKIPSD, SMTNL2, TMPPE, PRRG4, SNX1, TRIM14, OSBPL2, CEP97, BPNT1, CERT1, WIZ,
ZNF701, TTC9C, RRAD, ERCC6L2, LLGL1, SLC10A6, ITGB3, MORN4, TOX4, THAP5, SGTB, PRICKLE1, KLHL21, UQCRQ, RBBP4, TMEM91, BZW1, PLEKHH1, ZDHHC20, CCL22, ZNF124, HUS1, RMDN1, PPM1L, CRCP,
MCF2L2, PCDHA6, SLFN12L, ACOX1, NPR1, XKR4, MSRB2, NAV1, DYRK4, SFT2D2, KLLN, SLC35E2A, WHAMM, SCUBE3, DESI1, TESMIN, PI4K2B, GJD3, SYNJ2, POLR2J3, HECTD3, MTMR10, CCNF, AHR, ATL3,
FAM186A, FBXW8, MRO, FAHD1, ABI2, UBE2F, MARCHF6, CRIPT, PTRH2, SIGLEC10, NUP155, CDC73, KIF1C, MOB1B, TTC39B, PCDHB11, TBC1D19, SLC29A4, GALNT10, RHOF, ZNF490, PPM1D, GLP2R, DNAL1, CLEC17A,
TRPM6, EHD2, WDR75, SLC38A7, MSANTD4, AFG2A, CLSTN1, CBY3, OSBPL10, ZNF770, WWTR1, CPSF2, MAPKAPK5, FRRS1, TASOR, LINC00598, LRIG2, SCD5, LINC02908, NDUFA7, WDR55, LYSET, DARS1, ACAA2, KLHL26,
TLN1, DSEL, UPK3BL1, FAT3, FOSL2, HINT1, PLD6, ZNF280C, PCNP, ANGPT4, IGSF6, PLEKHA1, TMEM239, CSTF1, PPP1R16B, MYH9, ZNF324B, EBNA1BP2, RBMS2, GCNT4, MLH1, SSR3, SLC25A34, RPL7L1, GGCX,
PRECSIT, NHLRC2, LZIC, DNAH9

Weak evidence from HITS-CLIP, PMID 27418678 (13):
- SOX6 (SRY-box transcription factor 6)
- GRIK2 (glutamate ionotropic receptor kainate type subunit 2)
- MATN3 (matrilin 3)
- RBM43 (RNA binding motif protein 43)
- SHISA2 (shisa family member 2)
- MDM4 (MDM4 regulator of p53)
- SCYL3 (SCY1 like pseudokinase 3)
- NRIP3 (nuclear receptor interacting protein 3)
- OR1E1 (olfactory receptor family 1 subfamily E member 1)
- ARL5C (ARF like GTPase 5C)
- YY1 (YY1 transcription factor)
- PDE3A (phosphodiesterase 3A)
- TVP23C (trans-golgi network vesicle protein 23 homolog C)

Weak evidence from PAR-CLIP, PMID 20371350 (8):
ETV3, FOXC1, IGFBP5, SLC6A9, NACC2, FGF2, GOLGA4, SUSD1

Weak evidence from PAR-CLIP, PMID 21572407 (11):
C18orf32 CD3D DR1 KLF17 KLF8 LY6G5B SEPHS1 TMEM245 TMEM33 TSPYL1 ZFP91

Weak evidence from PAR-CLIP, PMID 22012620 (7):
CLOCK, COL18A1, CRIPTO3, FRK, LDHD, PPP1R15B, RPS27A

Weak evidence from PAR-CLIP, PMID 22100165 (3):
AQR, KMT2A, NPY4R

Weak evidence from PAR-CLIP, PMID 23446348 (29):
ADAMTS4, ALG10B, CEP20, DNAH17, DUSP28, ESCO2, FBXW2, FTO, GHITM, GNG4, H2AC13, H2BC7, IRAK3, LSG1, MED28, METTL14, MRRF, RPAP2, RPP30, SCUBE1, SF3B3, SUGT1, SUMF2, TMEM11, XIAP,
ZCCHC8, ZFAND4, ZNF70, ZNF703

Weak evidence from PAR-CLIP, PMID 23592263 (26):
ACADL ADA2 BAMBI BMP2 H4C14 H4C15 HAUS3 HAVCR2 LMBR1L LYN MCFD2 NAA25 NUP43 PHAX POGK POU2F1 PTGES2 SERAC1 SSRP1 TAB2 TBXA2R TMBIM6 TTLL1 UBE2B ZNF557
ZNF584

Weak evidence from PAR-CLIP, PMID 24398324 (1):
KIF5B

Weak evidence from PAR-CLIP, PMID 26701625 (12):
UBC, COL1A1, H4C5, CNTLN, CDCP1, EIF1AD, GPR61, RNF40, LMNB2, SETD5, KDM2A, AKT1S1

Weak evidence from PAR-CLIP, PMID 27292025 (32):
- CD180 (CD180 molecule)
- CGNL1 (cingulin like 1)
- CLPB (ClpB family mitochondrial disaggregase)
- CNBP (CCHC-type zinc finger nucleic acid binding protein)
- CRPPA (CDP-L-ribitol pyrophosphorylase A)
- CYP51A1 (cytochrome P450 family 51 subfamily A member 1)
- FAM151B (family with sequence similarity 151 member B)
- FOXA2 (forkhead box A2)
- GAPVD1 (GTPase activating protein and VPS9 domains 1)
- GINM1 (glycosylated integral membrane protein 1)
- GNAI3 (G protein subunit alpha i3)
- HEXA (hexosaminidase subunit alpha)
- INTS13 (integrator complex subunit 13)
- LRRC3C (leucine rich repeat containing 3C)
- MYOM2 (myomesin 2)
- NDUFAF3 (NADH:ubiquinone oxidoreductase complex assembly factor 3)
- PPFIBP1 (PPFIB scaffold protein 1)
- RAB5B (RAB5B, member RAS oncogene family)
- REEP3 (receptor accessory protein 3)
- S1PR2 (sphingosine-1-phosphate receptor 2)
- SERTAD1 (SERTA domain containing 1)
- TCF23 (transcription factor 23)
- TMED10 (transmembrane p24 trafficking protein 10)
- TMEM41B (transmembrane protein 41B)
- TRAPPC2B (trafficking protein particle complex subunit 2B)
- TXNDC16 (thioredoxin domain containing 16)
- TYRO3 (TYRO3 protein tyrosine kinase)
- USP6NL (USP6 N-terminal like)
- YES1 (YES proto-oncogene 1, Src family tyrosine kinase)
- ZNF329 (zinc finger protein 329)
- ZNF713 (zinc finger protein 713)
- ZNF790 (zinc finger protein 790)
